# N-Methyltyramine
KEGG compound C02442

Properties:
  Formula: C9H13NO
  Exact mass: 151.0997
  Mol weight: 151.21

Reactions:
  S-Adenosyl-L-methionine + Tyramine <=> S-Adenosyl-L-homocysteine + N-Methyltyramine (R02384, EC 2.1.1.27)
  N-Methyltyramine + S-Adenosyl-L-methionine <=> Hordenine + S-Adenosyl-L-homocysteine (R03943, EC 2.1.1.-)

Pathways:
  Isoquinoline alkaloid biosynthesis (map00950)
  Metabolic pathways (map01100)
  Biosynthesis of secondary metabolites (map01110)

Classification:
  Phytochemical compounds > Alkaloids > Alkaloids derived from tyrosine > Tyramine derivatives

Cross-references:
  CAS: 370-98-9
  PubChem: 5464
  ChEBI: 17458
  KNApSAcK: C00027432
  J-GLOBAL: J50.151D
